Pathway figure: Fundamental role of the endocannabinoid system in endometrium and placenta: implications in pathophysiological aspects of uterine and pregnancy disorders
Paper: The fundamental role of the endocannabinoid system in endometrium and placenta: implications in pathophysiological aspects of uterine and pregnancy disorders. J Maia, et al. Hum Reprod Update. 2020 Jul-Aug;26(4):586-602. PMC7317288, F2

Caption: . Cannabinoid receptor signalling. Cannabinoids exert their effects by binding to specific G-protein-coupled receptors. The major pathways and channels activated by CB1 receptor are depicted. These include inhibition of the adenylyl cyclase (AC)–cyclic AMP–protein kinase A (PKA) pathway; inhibition of voltage-operated Ca2+ channels and activation of K+ inwardly rectifying channels; activation of mitogen-activated protein kinase cascades (ERK; JNK, p38 and FAK); ceramide generation and β-arrestin recruitment. This image contains some elements adapted from the Servier Medical Art Image Bank (Servier Laboratories (Aust) Pty Ltd) licensed under a Creative Commons Attribution 3.0 Unported Licence.
